Organism: Sulfolobus acidocaldarius (strain ATCC 33909 / DSM 639 / JCM 8929 / NBRC 15157 / NCIMB 11770)

Sub-pathway: L-leucine from 3-methyl-2-oxobutanoate
Step 1 of 4: 2-isopropylmalate synthase, gene Saci_0940, UniProt Q4JA78, EC 2.3.3.13
  3-methyl-2-oxobutanoate + acetyl-CoA + H2O => (2S)-2-isopropylmalate + CoA + H(+) [RHEA:21524] PMID:31330039
  Cofactors: a divalent metal cation
  Regulation: Is not inhibited by leucine.
  Evidence for the pathway: experimental (PMID:31330039)
Step 2 of 4: 3-isopropylmalate dehydratase large subunit, gene leuC (Saci_0253), UniProt Q4JC09, EC 4.2.1.33
  (2R,3S)-3-isopropylmalate = (2S)-2-isopropylmalate [RHEA:32287]
  Cofactors: [4Fe-4S] cluster
  Evidence for the pathway: by sequence model
Step 2 of 4: 3-isopropylmalate dehydratase small subunit, gene leuD (Saci_0252), UniProt Q4JC10, EC 4.2.1.33
  (2R,3S)-3-isopropylmalate = (2S)-2-isopropylmalate [RHEA:32287]
  Function: Catalyzes the isomerization between 2-isopropylmalate and 3-isopropylmalate, via the formation of 2-isopropylmaleate.
  Evidence for the pathway: by sequence model

Pathway: L-leucine biosynthesis (amino-acid biosynthesis) in Sulfolobus acidocaldarius (strain ATCC 33909 / DSM 639 / JCM 8929 / NBRC 15157 / NCIMB 11770).
